L-histidine degradation into L-glutamate in Micrococcus luteus (strain ATCC 4698 / DSM 20030 / JCM 1464 / CCM 169 / CCUG 5858 / IAM 1056 / NBRC 3333 / NCIMB 9278 / NCTC 2665 / VKM Ac-2230) (Micrococcus lysodeikticus)

Class: Amino-acid degradation

Sub-pathway: N-formimidoyl-L-glutamate from L-histidine
Step 3 of 3: Imidazolonepropionase, gene hutI (Mlut_02280), UniProt C5C8I6, EC 3.5.2.7
  4-imidazolone-5-propanoate + H2O = N-formimidoyl-L-glutamate [RHEA:23660]
  Cofactors: Zn(2+), Fe(3+)
  Location: Cytoplasm
  Evidence for the pathway: by sequence model
